SynGO synapse annotation of Stxbp5
GO-CAM causal activity model. Organism: Rattus norvegicus.
Rationale: Takamori et al show by subcellualr fractionation of a rat brain followed by proteomic analysis of CPG-purified SVs and immunoblotting of the fractions that tomosyn is enriched in SVs.. Experimental description: Purification of SVs from Rat Brain SVs were purified from rat brain, as described in detail in previous pub- lications (Nagy et al., 1976; Huttner et al., 1983) (see also Figure S1). To remove peripheral proteins from the SVs, the purified vesicle fraction was resuspended with a 28-gauge needle in 0.1 M Na2CO3 (pH 11) and incubated on ice for 15 min. Immediately afterwards, the vesicles were collected by centrifugation at 50,000 rpm for 20 min in a Beckman Ti 100.2 rotor

Annotated activities:
1. activity of Stxbp5 [cell fractionation, immunodetection assay, mass spectrometry, qualitative western immunoblotting: PMID 17110340]
   occurs in: synaptic vesicle (part of brain) [PMID 17110340]

Gene products: Stxbp5